# bleomycin hydrolase
KEGG ortholog K01372
Symbol: BLMH, pepC
EC: 3.4.22.40

## Pathways
Cornified envelope formation (map04382)

## Functional classification
KEGG Orthology (KO) > Brite Hierarchies > Protein families: metabolism > Peptidases and inhibitors
Enzymes > 3. Hydrolases > 3.4  Acting on peptide bonds (peptidases) > 3.4.22  Cysteine endopeptidases > 3.4.22.40  bleomycin hydrolase
Peptidases and inhibitors > Cysteine peptidases > Family C1: papain family

## Genes in model organisms
Homo sapiens (human): BLMH
Mus musculus (house mouse): Blmh
Drosophila melanogaster (fruit fly): CG13423, CG1440
Saccharomyces cerevisiae (budding yeast): LAP3
Rattus norvegicus (rat): Blmh
Danio rerio (zebrafish): blmh

## Cross-references
COG: COG3579

## References
Bromme D et al. Human bleomycin hydrolase: molecular cloning, sequencing, functional expression, and enzymatic characterization. Biochemistry 35:6706-14 (1996) PMID:8639621
Kambouris NG et al. Cloning and characterization of a cysteine proteinase from Saccharomyces cerevisiae. J Biol Chem 267:21570-6 (1992) PMID:1400467
Chapot-Chartier MP et al. Cloning and sequencing of pepC, a cysteine aminopeptidase gene from Lactococcus lactis subsp. cremoris AM2. Appl Environ Microbiol 59:330-3 (1993) PMID:8439160
